Possible Homo sapiens genes, matched automatically to the figure's text: ACE, SLC3A2, MTOR, PC

Caption: The overview of metabolites related common mechanisms of type 2 DM and HTN. The pink panel summarized the metabolites mechanism related to type 2 DM. The gray panel consists of the kallikrein-kinin pathway and the renin-angiotensin system, which are the main progress of HTN. The yellow panel presented the common metabolic mechanism of both type 2 DM and HTN. Orange row arrows the association of metabolites and biomolecules.
Paper: How Perturbated Metabolites in Diabetes Mellitus Affect the Pathogenesis of Hypertension?. Zhangchi Ning, et al. Front Physiol. 2021;12:705588. PMC8416465, F2
Pathway figure: How Perturbated Metabolites in Diabetes Mellitus Affect the Pathogenesis of Hypertension?
